EC 4.2.1.168: GDP-4-dehydro-6-deoxy-alpha-D-mannose 3-dehydratase

Reaction catalysed:
- GDP-4-dehydro-alpha-D-rhamnose + L-glutamate = GDP-4-dehydro-3,6-dideoxy-alpha-D-mannose + 2-oxoglutarate + NH4(+)
Comments:
- This enzyme, involved in beta-L-colitose biosynthesis, is a unique vitamin-B6-dependent enzyme.
- In the first step of catalysis, the bound pyridoxal phosphate (PLP) cafactor is transaminated to the pyridoxamine 5'-phosphate (PMP) form of vitamin B6, using L-glutamate as the amino group donor.
- The PMP cofactor then forms a Schiff base with the sugar substrate and the resulting adduct undergoes a 1,4-dehydration to eliminate the 3-OH group.
- Hydrolysis of the product from the enzyme restores the PLP cofactor and results in the release of an unstable enamine intermediate.
- This intermediate tautomerizes to form an imine form, which hydrolyzes spontaneously, releasing ammonia and forming the final product.
Class: Lyases (EC 4.-.-.-) > Carbon-oxygen lyases (EC 4.2.-.-) > Hydro-lyases (EC 4.2.1.-)
Rhea reactions: GDP-4-dehydro-alpha-D-rhamnose + L-glutamate = GDP-4-dehydro-3,6-dideoxy-alpha-D-mannose + 2-oxoglutarate + NH4(+) (RHEA:49488)
Cofactors recorded on its proteins: pyridoxal 5'-phosphate (2)
Pathways recorded on its proteins:
- Nucleotide-sugar metabolism; GDP-L-colitose biosynthesis (2)

Swiss-Prot proteins (2 in 2 organisms):
- Escherichia coli O55:H7 (strain CB9615 / EPEC): colD (D3QY10)
- Yersinia pseudotuberculosis: colD (G4WJD4)
